prom1a, prominin 1a (Danio rerio)
=================================

Lipid-related gene in the LIPID MAPS Proteome Database (LMP011545). Gene ID 322857. UniProt Q9W735.

Synonyms: prom1; proml1; fb75c01; wu:fb75c01
Alternate names: prominin-1-A; prominin-1a.s11; prominin-1a.s18; prominin-1a.s19; prominin-1a.s20; prominin-like 1; prominin-like protein 1
Function: May play a role in cell differentiation, proliferation and apoptosis. Binds cholesterol in cholesterol-containing plasma membrane microdomains and may play a role in the organization of the apical plasma membrane in epithelial cells. Involved in regulation of MAPK and Akt signaling pathways (By similarity). {ECO:0000250}.
Similarity: Belongs to the prominin family. {ECO:0000305}.
Subcellular Location: Apical cell membrane {ECO:0000250}; Multi- pass membrane protein {ECO:0000250}. Cell projection, microvillus membrane {ECO:0000250}; Multi-pass membrane protein {ECO:0000250}. Endoplasmic reticulum {ECO:0000250}. Endoplasmic reticulum-Golgi intermediate compartment {ECO:0000250}.
GO component: cell projection (IEA); endoplasmic reticulum (ISS); endoplasmic reticulum-Golgi intermediate compartment (ISS); integral component of membrane (IEA); plasma membrane (ISS)
Domains: Prominin